Organism: Francisella tularensis subsp. mediasiatica (strain FSC147)

Sub-pathway: GMP from XMP (L-Gln route)
Step 1 of 1: GMP synthase [glutamine-hydrolyzing], gene guaA (FTM_0931), UniProt B2SGK4, EC 6.3.5.2
  XMP + L-glutamine + ATP + H2O = GMP + L-glutamate + AMP + diphosphate + 2 H(+) [RHEA:11680]
  Evidence for the pathway: by sequence model

Pathway: GMP biosynthesis (purine metabolism) in Francisella tularensis subsp. mediasiatica (strain FSC147).
